Organism: Homo sapiens
Source: CollecTRI2
Regulator class: DNA-binding transcription factor
Content: signed links from curated resources and from text mining of abstracts (ExTRI2); counts in brackets are statements of an increase or a decrease

Activated targets (2):
- IL11 (interleukin 11): ExTRI2; PMID 31754344
- IL6 (interleukin 6): ExTRI2; PMID 31754344

Regulator: MTERF3 (mitochondrial transcription termination factor 3)
